Relations of Homo sapiens ZNF696 in Comparative Toxicogenomics Database, through Pathway Commons

ZNF696 is affected by 17beta-estradiol [PMID 31614463]; 2,3,7,8-tetrachlorodibenzodioxine [PMID 29704546]; Arsenic [PMID 27838757]; CH-223191 [PMID 29704546]; Zinc deficiency [PMID 18593933]; copper(II) sulfate [PMID 19549813]; diazinon [PMID 22964155]; hydrogen peroxide [PMID 20044591]; iron dichloride [PMID 35984750]; sodium arsenite [PMID 24570342, 28589171]; temozolomide [PMID 31758290]; urethane [PMID 28818685].